Organism: Wolbachia sp. subsp. Drosophila simulans (strain wRi)

Sub-pathway: (S)-tetrahydrodipicolinate from L-aspartate
Step 4 of 4: 4-hydroxy-tetrahydrodipicolinate reductase, gene dapB (WRi_004200), UniProt C0R2S2, EC 1.17.1.8
  (S)-2,3,4,5-tetrahydrodipicolinate + NAD(+) + H2O = (2S,4S)-4-hydroxy-2,3,4,5-tetrahydrodipicolinate + NADH + H(+) [RHEA:35323]
  (S)-2,3,4,5-tetrahydrodipicolinate + NADP(+) + H2O = (2S,4S)-4-hydroxy-2,3,4,5-tetrahydrodipicolinate + NADPH + H(+) [RHEA:35331]
  Location: Cytoplasm
  Evidence for the pathway: by sequence model

Sub-pathway: DL-2,6-diaminopimelate from LL-2,6-diaminopimelate
Step 1 of 1: Diaminopimelate epimerase, gene dapF (WRi_011860), UniProt C0R4N2, EC 5.1.1.7
  (2S,6S)-2,6-diaminopimelate = meso-2,6-diaminopimelate [RHEA:15393]
  Location: Cytoplasm
  Function: Catalyzes the stereoinversion of LL-2,6-diaminopimelate (L,L-DAP) to meso-diaminopimelate (meso-DAP), a precursor of L-lysine and an essential component of the bacterial peptidoglycan.
  Evidence for the pathway: by sequence model

Pathway: L-lysine biosynthesis via DAP pathway (amino-acid biosynthesis) in Wolbachia sp. subsp. Drosophila simulans (strain wRi).
